MNXR169881: reaction in the MetaNetX namespace

Reaction: ubiquinol-10 + (3R,5S)-1-pyrroline-3-hydroxy-5-carboxylate + H(+) = ubiquinone-10 + trans-4-hydroxy-L-proline
Mass and charge balanced.
Compounds:
- ubiquinol-10 (MNXM1108515; chebi:64183), C59H92O4, charge 0, SMILES COC1=C(O)C(C)=C(C/C=C(\C)CC/C=C(\C)CC/C=C(\C)CC/C=C(\C)CC/C=C(\C)CC/C=C(\C)CC/C=C(\C)CC/C=C(\C)CC/C=C(\C)CCC=C(C)C)C(O)=C1OC
- (3R,5S)-1-pyrroline-3-hydroxy-5-carboxylate (MNXM1372469; chebi:62612), C5H6NO3, charge -1, SMILES O=C([O-])[C@@H]1C[C@@H](O)C=N1
- H(+) (MNXM1; mnx:PROTON), H, charge 1, SMILES [H+]
- ubiquinone-10 (MNXM1364539; chebi:46245), C59H90O4, charge 0, SMILES COC1=C(OC)C(=O)C(C/C=C(\C)CC/C=C(\C)CC/C=C(\C)CC/C=C(\C)CC/C=C(\C)CC/C=C(\C)CC/C=C(\C)CC/C=C(\C)CC/C=C(\C)CCC=C(C)C)=C(C)C1=O
- trans-4-hydroxy-L-proline (MNXM736064; chebi:58375), C5H9NO3, charge 0, SMILES O=C([O-])[C@@H]1C[C@@H](O)C[NH2+]1

The same reaction in each source database:
- Rhea 52516: ubiquinone-10 + trans-4-hydroxy-L-proline = (3R,5S)-1-pyrroline-3-hydroxy-5-carboxylate + ubiquinol-10 + H(+)
